hsa-miR-24-2-5p
Mus musculus, miRTarBase

Content: experimentally tested microRNA to target interactions; genes are those of the organism named

Weak evidence from HITS-CLIP聽, PMID 24038734 (1):
Ddit4
